L-arginine biosynthesis in Rhizobium leguminosarum bv. trifolii (strain WSM2304)

Class: Amino-acid biosynthesis

Sub-pathway: N(2)-acetyl-L-ornithine from L-glutamate
Step 2 of 4: Acetylglutamate kinase, gene argB (Rleg2_0071), UniProt B5ZN33, EC 2.7.2.8
  N-acetyl-L-glutamate + ATP = N-acetyl-L-glutamyl 5-phosphate + ADP [RHEA:14629]
  Location: Cytoplasm
  Evidence for the pathway: by sequence model
Step 3 of 4: N-acetyl-gamma-glutamyl-phosphate reductase, gene argC (Rleg2_1230), UniProt B5ZXZ1, EC 1.2.1.38
  N-acetyl-L-glutamate 5-semialdehyde + phosphate + NADP(+) = N-acetyl-L-glutamyl 5-phosphate + NADPH + H(+) [RHEA:21588]
  Location: Cytoplasm
  Function: Catalyzes the NADPH-dependent reduction of N-acetyl-5-glutamyl phosphate to yield N-acetyl-L-glutamate 5-semialdehyde.
  Evidence for the pathway: by sequence model
